Asp-tRNA(Asn) (cpd12829) in ModelSEED biochemistry

formula C19H28NO19P2R3, charge -2, mass 638.0

Synonyms: Aspartyl-tRNA(Asn); L-Aspartyl-tRNA(Asn); L-aspartyl-tRNA(Asn)

KEGG C06113; BiGG asptrna_asn

Formed in:
- ATP + L-Aspartate + tRNA(Asn) <=> PPi + AMP + Asp-tRNA(Asn) (rxn06433, EC 6.1.1.23)
- ADP + Phosphate + L-Glutamate + Asn-tRNA(Asn) <=> ATP + L-Glutamine + Asp-tRNA(Asn) (rxn06619, EC 6.3.5.6)
- ADP + Phosphate + L-Glutamate + 2 H+ + Asn-tRNA(Asn) <=> H2O + ATP + L-Glutamine + Asp-tRNA(Asn) (rxn11595, EC 6.3.5.6)
Consumed in:
- Asp-tRNA(Asn) <=> tRNA(Asn) + L-Aspartate_biomass (rxn31115)
- Asp-tRNA(Asn) <=> tRNA(Asn) + C00049_biomass (rxn31644)
- ATP + Asp-tRNA(Asn) <=> ADP + H+ + 4-phosphooxy-L-aspartyl-tRNA(Asn) (rxn54374)